Isopentenyl diphosphate biosynthesis via DXP pathway in Rhodospirillum centenum (strain ATCC 51521 / SW)

Class: Isoprenoid biosynthesis

Sub-pathway: isopentenyl diphosphate from 1-deoxy-D-xylulose 5-phosphate
Step 1 of 6: 1-deoxy-D-xylulose 5-phosphate reductoisomerase, gene dxr (RC1_1202), UniProt B6ISU5, EC 1.1.1.267
  1-deoxy-D-xylulose 5-phosphate + NADPH + H(+) => 2-C-methyl-D-erythritol 4-phosphate + NADP(+) [RHEA:13717]
  Cofactors: Mg(2+), Mn(2+)
  Function: Catalyzes the NADPH-dependent rearrangement and reduction of 1-deoxy-D-xylulose-5-phosphate (DXP) to 2-C-methyl-D-erythritol 4-phosphate (MEP).
  Evidence for the pathway: by sequence model
